Organism: Coxiella burnetii (strain RSA 493 / Nine Mile phase I)

Member: Bifunctional protein GlmU, gene glmU (CBU_1947), UniProt Q83AF3, EC 2.7.7.23, 2.3.1.157
  alpha-D-glucosamine 1-phosphate + acetyl-CoA = N-acetyl-alpha-D-glucosamine 1-phosphate + CoA + H(+) [RHEA:13725]
  N-acetyl-alpha-D-glucosamine 1-phosphate + UTP + H(+) = UDP-N-acetyl-alpha-D-glucosamine + diphosphate [RHEA:13509]
  Cofactors: Mg(2+)
  Location: Cytoplasm
  Function: Catalyzes the last two sequential reactions in the de novo biosynthetic pathway for UDP-N-acetylglucosamine (UDP-GlcNAc). The C-terminal domain catalyzes the transfer of acetyl group from acetyl coenzyme A to glucosamine-1-phosphate (GlcN-1-P) to produce N-acetylglucosamine-1-phosphate (GlcNAc-1-P), which is converted into UDP-GlcNAc by the transfer of uridine 5-monophosphate (from uridine 5-triphosphate), a reaction catalyzed by the N-terminal domain.
  Evidence for the pathway: by sequence model
Member: Lipid-A-disaccharide synthase, gene lpxB (CBU_0620), UniProt Q83DS5, EC 2.4.1.182
  a lipid X + a UDP-2-N,3-O-bis[(3R)-3-hydroxyacyl]-alpha-D-glucosamine = a lipid A disaccharide + UDP + H(+) [RHEA:67828]
  Function: Condensation of UDP-2,3-diacylglucosamine and 2,3-diacylglucosamine-1-phosphate to form lipid A disaccharide, a precursor of lipid A, a phosphorylated glycolipid that anchors the lipopolysaccharide to the outer membrane of the cell.
  Evidence for the pathway: by sequence model
Member: UDP-3-O-acylglucosamine N-acyltransferase, gene lpxD (CBU_0613), UniProt Q83DT0, EC 2.3.1.191
  a UDP-3-O-[(3R)-3-hydroxyacyl]-alpha-D-glucosamine + a (3R)-hydroxyacyl-[ACP] = a UDP-2-N,3-O-bis[(3R)-3-hydroxyacyl]-alpha-D-glucosamine + holo-[ACP] + H(+) [RHEA:53836]
  Function: Catalyzes the N-acylation of UDP-3-O-acylglucosamine using 3-hydroxyacyl-ACP as the acyl donor. Is involved in the biosynthesis of lipid A, a phosphorylated glycolipid that anchors the lipopolysaccharide to the outer membrane of the cell.
  Evidence for the pathway: by sequence model

Pathway: LPS lipid A biosynthesis (bacterial outer membrane biogenesis) in Coxiella burnetii (strain RSA 493 / Nine Mile phase I).
